Schematic diagram of GABA metabolism and the mTOR pathway
Torin 1 partially corrects vigabatrin-induced mitochondrial increase in mouse. Kara R Vogel, et al. Ann Clin Transl Neurol. 2015 Jun;2(6):699-706. PMC4479529, Figure 1

Schematic diagram of GABA metabolism and the mTOR pathway. L-His, L-histidine; mTOR, mechanistic target of rapamycin; VGB, vigabatrin; GAD, glutamic acid decarboxylase; GABA-T, GABA-transaminase; SSA, succinic semialdehyde; GHB, gamma-hydroxybutyrate; SSADH, succinic semialdehyde dehydrogenase (the site of the defect in patients with inherited γ-hydroxybutyric aciduria [box]). S6 kinase (S6K) is a mammalian kinase activated by mTOR signaling.
